MNXR200269: reaction in the MetaNetX namespace

Reaction: S-adenosyl-L-homocysteine (MNXM1102167) + CO2 (MNXM13) + [CorL polyketide synthase] intermediate VIII (MNXM1562822) + NADP(+) (MNXM5) + CoA (MNXM727276) + H2O (WATER) = malonyl-CoA (MNXM1106093) + S-adenosyl-L-methionine (MNXM1363767) + [CorL polyketide synthase] intermediate VII (MNXM1562821) + H(+) (MNXM1) + NADPH (MNXM738702)
Mass and charge balanced.

The same reaction in each source database:
- MetaCyc RXN-23763: [CorL polyketide synthase] intermediate VII + malonyl-CoA + S-adenosyl-L-methionine + NADPH + H+ => [CorL polyketide synthase] intermediate VIII + coenzyme A + CO2 + H2O + S-adenosyl-L-homocysteine + NADP+
